Curated chemical-gene interactions, Comparative Toxicogenomics Database
Organism: Gobius niger

The compound results in increased expression of mRNA:
- CYP1A1 (PMID 15597882)
- HSP70 (PMID 19456386)

Interactions in context:
- [the compound co-treated with Tamoxifen] results in increased expression of ESR1 mRNA (PMID 19456386)
- [the compound co-treated with Tamoxifen] results in increased expression of HSP70 mRNA (PMID 19456386)

Compound: beta-Naphthoflavone (MeSH D019324)
